PELI2 (pellino homolog 2 (Drosophila))
Signalling relations curated in SPIKE. Organism: Homo sapiens.

Interacts with: RBM12 (IP) [PMID 16713569]; RPL34 (IP) [PMID 16713569]; RPL32 (IP) [PMID 16713569]; RANGAP1 (IP) [PMID 16713569]; PHC3 (IP) [PMID 16713569]; UBQLN4 (IP) [PMID 16713569]; PHC1 (IP) [PMID 16713569]; IRAK1 (Y2H) [PMID 16884718, 17145710]; IRAK4 (Y2H) [PMID 17145710]